Possible Homo sapiens genes, matched automatically to the figure's text: TAOK2, MAP3K6, MAP3K3, TAOK1, MAP3K13, MAP3K19, MAP3K14, MAP3K20, MAP3K15, MAP3K9, MAP3K8, ARAF, MAP3K2, TAOK3, MAP3K4, RAF1, BRAF, MAP3K7, MAP3K21, MAP3K1, MAP3K11, MAP3K12, PDS5B, MAP3K10, MAP3K5

Caption: Effect of activation by arsenate (As(V)) and arsenite (As(III)) on the signal transduction pathways. As(V) and As(III) activate different proteins to regulate c-Jun N-terminal kinase (JNK), which functions in the stress-activated protein kinase pathway (SAPK). A SAPK pathway is a sequential protein kinase cascade where mitogen-activated protein (MAP) kinase kinase kinase kinase (MAP4 K) phosphorylates and activates a MAP kinase kinase kinsase (MAP3 K), which repeats the cycle by phosphorylating and activating the next kinase in the cascade. The small GTP binding proteins (G-proteins: Ras, Rac, Cdc-42, and Rho) are localized upstream of the sequential protein kinase cascade. The anion transport protein regulates entry of arsenate into the cell, while arsenite, which is an uncharged arsenic species, enters the cell by diffusion. The small G-proteins that are regulated by As(V) and As(III) do not appear to play a significant role in As(V) and As(III) signaling to JNK. The p-21-activated kinase (PAK) plays a role in As(III)-dependent JNK activity. MEKK3 and MEKK4 are involved in both As(V) and As(III) activation of JNK, while MEKK2 may be involved in the activation of JNK by As(III) (Porter et al.) [].
Paper: Biomedical Implications of Heavy Metals Induced Imbalances in Redox Systems. Bechan Sharma, et al. Biomed Res Int. 2014;2014:640754. PMC4145541, Figure 2
Pathway figure: Effect of activation by arsenate (As(V)) and arsenite (As(III)) on the signal transduction pathways
